Category: RAF/MEK/ERK signaling pathway
Organism: Homo sapiens
Source: CPAD, pathway

Members (3):
1. CAMP, SLC34A2, SOX9